RPL38: innate immunity interactions
Curated in InnateDB. Organism: Homo sapiens.

- RNF2 interacts with RPL38 (physical association). coimmunoprecipitation, epithelial cell, prostate gland, PMID 24457600; affinity chromatography technology, PMID 24457600